A compound

Properties
  Formula: C16H12O3
  Exact mass: 252.0786
  Mol weight: 252.26

Reactions
  S-Adenosyl-L-methionine + 7-Hydroxyisoflavone <=> S-Adenosyl-L-homocysteine + this compound (R07375, EC 2.1.1.150)

The compound described above: 7-Methoxyisoflavone
KEGG compound C15616

Comment
  Generic compound in reaction hierarchy

Cross-references
  PubChem: 17396607
  ChEBI: 12257
  NIKKAJI: J46.313B
